Organism: Homo sapiens
Location: Mitochondrion membrane; Single-pass membrane protein; Sarcoplasmic reticulum
General function: Involved in calcium channel regulator activity
Specific function: Phospholamban has been postulated to regulate the activity of the calcium pump of cardiac sarcoplasmic reticulum
Domains: Phospholamban (PF04272)

## Associated metabolites
Calcium

## Pathways
Acebutolol Action Pathway (SMP00296); Alprenolol Action Pathway (SMP00297); Amiodarone Action Pathway (SMP00665); Amlodipine Action Pathway (SMP00376); Arbutamine Action Pathway (SMP00664); Atenolol Action Pathway (SMP00298); Betaxolol Action Pathway (SMP00299); Bevantolol Action Pathway (SMP00668); Bisoprolol Action Pathway (SMP00300); Bopindolol Action Pathway (SMP00657); Bupranolol Action Pathway (SMP00670); Carteolol Action Pathway (SMP00658); Carvedilol Action Pathway (SMP00367); Diltiazem Action Pathway (SMP00359); Disopyramide Action Pathway (SMP00325); Dobutamine Action Pathway (SMP00662); Epinephrine Action Pathway (SMP00661); Esmolol Action Pathway (SMP00301); Felodipine Action Pathway (SMP00377); Flecainide Action Pathway (SMP00331); Fosphenytoin (Antiarrhythmic) Action Pathway (SMP00326); Ibutilide Action Pathway (SMP00332); Isoprenaline Action Pathway (SMP00663); Isradipine Action Pathway (SMP00378); Labetalol Action Pathway (SMP00368); Levobunolol Action Pathway (SMP00666); Lidocaine (Antiarrhythmic) Action Pathway (SMP00328); Metipranolol Action Pathway (SMP00667); Metoprolol Action Pathway (SMP00302); Mexiletine Action Pathway (SMP00329); Muscle/Heart Contraction (SMP00588); Nadolol Action Pathway (SMP00303); Nebivolol Action Pathway (SMP00366); Nifedipine Action Pathway (SMP00379); Nimodipine Action Pathway (SMP00380); Nisoldipine Action Pathway (SMP00381); Nitrendipine Action Pathway (SMP00382); Oxprenolol Action Pathway (SMP00304); Penbutolol Action Pathway (SMP00305); Phenytoin (Antiarrhythmic) Action Pathway (SMP00327); Pindolol Action Pathway (SMP00306); Practolol Action Pathway (SMP00669); Procainamide (Antiarrhythmic) Action Pathway (SMP00324); Propranolol Action Pathway (SMP00307); Quinidine Action Pathway (SMP00323); Sotalol Action Pathway (SMP00660); Timolol Action Pathway (SMP00659); Tocainide Action Pathway (SMP00330); Verapamil Action Pathway (SMP00375)

## Gene Ontology
Component: cell part; membrane
Function: atpase inhibitor activity; channel regulator activity; calcium channel regulator activity; enzyme inhibitor activity; enzyme regulator activity
Process: establishment of localization; calcium ion transport; divalent metal ion transport; di-, tri-valent inorganic cation transport; transport; cation transport; ion transport

## References
PMID 15489334, PMID 1828805, PMID 10198197, PMID 17241641, PMID 7779806, PMID 7749920, PMID 9512019, PMID 12610310, PMID 16432188

Protein: Cardiac phospholamban (gene PLN, UniProt P26678, HMDBP02625, locus 6q22.1); also called PLB